TYK2: innate immunity interactions
Curated in InnateDB. Organism: Homo sapiens.

TYK2 physically associates with IL13RA1 (physical association). unspecified method, monocyte, PMID 12223527